an alpha-D-Man-(1->2)-alpha-D-Man-(1->2)-alpha-D-Man-(1->3)-[alpha-D-Man-(1->6)]-beta-D-Man-(1->4)-beta-D-GlcNAc-(1->4)-alpha-D-GlcNAc-diphospho-di-trans,poly-cis-dolichol(in) = an alpha-D-Man-(1->2)-alpha-D-Man-(1->2)-alpha-D-Man-(1->3)-[alpha-D-Man-(1->6)]-beta-D-Man-(1->4)-beta-D-GlcNAc-(1->4)-alpha-D-GlcNAc-diphospho-di-trans,poly-cis-dolichol(out)
Rhea reaction RHEA:79015

Left side:
- an alpha-D-Man-(1->2)-alpha-D-Man-(1->2)-alpha-D-Man-(1->3)-[alpha-D-Man-(1->6)]-beta-D-Man-(1->4)-beta-D-GlcNAc-(1->4)-alpha-D-GlcNAc-diphospho-di-trans,poly-cis-dolichol (inside): POLYMER:19516; formula C66H112N2O42P2(C5H8)n-1, charge (-2)(0)n-1; polymer of CHEBI:132515
Right side:
- an alpha-D-Man-(1->2)-alpha-D-Man-(1->2)-alpha-D-Man-(1->3)-[alpha-D-Man-(1->6)]-beta-D-Man-(1->4)-beta-D-GlcNAc-(1->4)-alpha-D-GlcNAc-diphospho-di-trans,poly-cis-dolichol (outside): POLYMER:19516; formula C66H112N2O42P2(C5H8)n-1, charge (-2)(0)n-1; polymer of CHEBI:132515
Status: approved, transport across a membrane, chemically balanced.
Cross-references: MetaCyc RXN-16592

Literature: PMID:11807558, PMID:18313027, PMID:37399117
